Oxidoreductases; Acting on the CH-CH group of donors; With NAD(+) or NADP(+) as acceptor
Rhea reaction RHEA:73959

Enzyme classification: EC 1.3.1.131, Oxidoreductases; Acting on the CH-CH group of donors; With NAD(+) or NADP(+) as acceptor
Equation: 2-methoxy-4-vinylphenol + NADH + H(+) = 4-ethyl-2-methoxyphenol + NAD(+)
Left side:
- 2-methoxy-4-vinylphenol: CHEBI:42438; formula C9H10O2, charge 0; SMILES C=Cc1ccc(O)c(OC)c1
- NADH [NADH(2−)]: CHEBI:57945; formula C21H27N7O14P2, charge -2; SMILES NC(=O)C1=CN([C@@H]2O[C@H](COP(=O)([O-])OP(=O)([O-])OC[C@H]3O[C@@H](n4cnc5c(N)ncnc54)[C@H](O)[C@@H]3O)[C@@H](O)[C@H]2O)C=CC1
- H(+) [hydron]: CHEBI:15378; formula H, charge 1; SMILES [H+]
Right side:
- 4-ethyl-2-methoxyphenol: CHEBI:179252; formula C9H12O2, charge 0; SMILES CCc1ccc(O)c(OC)c1
- NAD(+) [NAD(1−)]: CHEBI:57540; formula C21H26N7O14P2, charge -1; SMILES NC(=O)c1ccc[n+]([C@@H]2O[C@H](COP(=O)([O-])OP(=O)([O-])OC[C@H]3O[C@@H](n4cnc5c(N)ncnc54)[C@H](O)[C@@H]3O)[C@@H](O)[C@H]2O)c1
Reaction SMILES (left to right): C=CC1=CC(OC)=C(O)C=C1.NC(=O)C1=CN([C@@H]2O[C@H](COP(=O)([O-])OP(=O)([O-])OC[C@H]3O[C@@H](N4C=NC5=C4N=CN=C5N)[C@H](O)[C@@H]3O)[C@@H](O)[C@H]2O)C=CC1.[H+]>>CCC1=CC(OC)=C(O)C=C1.NC(=O)C1=CC=C[N+]([C@@H]2O[C@H](COP(=O)([O-])OP(=O)([O-])OC[C@H]3O[C@@H](N4C=NC5=C4N=CN=C5N)[C@H](O)[C@@H]3O)[C@@H](O)[C@H]2O)=C1
Status: approved, chemically balanced.
Cross-references: MetaCyc RXN-9836

Enzymes curated in Swiss-Prot (1 proteins, 1 organisms):
- Lactiplantibacillus plantarum (strain ATCC BAA-793 / NCIMB 8826 / WCFS1) (Lactobacillus plantarum): vprA, Vinyl phenol reductase (F9USN6; physiological direction left-to-right; experimental; PMID:29934329)

Literature: PMID:29934329
